Thiocarbamates
Mus musculus, Comparative Toxicogenomics Database, MeSH D013859

Thiocarbamates analog results in decreased activity of protein:
- Aldh2 (PMID 9585485)

Interactions in context:
- 1-benzylimidazole inhibits the reaction [NADP promotes the reaction [Thiocarbamates analog results in decreased activity of ALDH2 protein]] (PMID 9585485)
- NADP promotes the reaction [Thiocarbamates analog results in decreased activity of ALDH2 protein] (PMID 9585485)
- Thiocarbamates inhibits the reaction [Reactive Oxygen Species results in increased expression of CSF2 protein] (PMID 11752025)
